biliverdin(2-) (Homo sapiens): relations recorded in Recon X
Pathway Commons derived these pairs by rule from the database's reactions. Any PMIDs belong to those reactions, and may not test the pair.

biliverdin(2-) is produced from ferroheme b [PMID 16356137].
biliverdin(2-) is used to produce bilirubin(2-) [PMID 7656592, 8117274, 10620517, 12456881, 22823425, 25726384].